Organism: Homo sapiens
Source: HGNC, mainclass

Members (7):
KAT7, L3MBTL1, L3MBTL3, L3MBTL4, MYT1, MYT1L, ST18

Category: Zinc fingers C2H2C-type